MNXR200510: reaction in the MetaNetX namespace

Reaction: (L-phenylalanyl)adenylate (MNXM1560069) + lysergic acid adenylate (MNXM1560143) + L-alanyl-5'-AMP (MNXM164863) + (L-Prolyl)adenylate (MNXM814648) = ergotamam (MNXM1560142) + 7 H(+) (MNXM1) + 4 AMP (MNXM728294)
Mass and charge balanced.

The same reaction in each source database:
- MetaCyc RXN-24054: lysergic acid adenylate + (L-phenylalanyl)adenylate + (L-prolyl)adenylate + (L-alanyl)adenylate => ergotamam + 4 AMP + 7 H+
